# Maltotetraose
KEGG glycan G00457
Also called: (Glc)4

Properties
- Mass: 666.6
- Composition: (Glc)4

Pathways
- ABC transporters (map02010)

Cross-references
- CCSD
- :
- 2757
- 3638
- 8447
- 8497
- 8627
- 8754
- 12868
- 13526
- 14398
- 15232
- 18126
- 19019
- 20847
- 24429
- 28633
- 30250
- 30251
- 30253
- 34545
- GlyTouCan:
- G78800HY
- JCGGDB:
- JCGG-STR008082
